A biosynthetic gene cluster
Organism: Trichoderma virens Gv29-8 (NCBI taxon 413071)
Biosynthetic class: NRPS, Type I
Locus: ABDF02000047.1
Annotation: completeness unknown, quality questionable.

Genes, in cluster order
- TRIVIDRAFT_216154 (EHK21998.1; 419 aa, - strand): hypothetical protein. predicted role: biosynthetic, additional
- TRIVIDRAFT_91346 (EHK21999.1; 503 aa, + strand): hypothetical protein. predicted role: biosynthetic, additional; domains p450
- TRIVIDRAFT_216157 (EHK22000.1; 230 aa, - strand): hypothetical protein. predicted role: biosynthetic, additional; domains GST_N_3, GST_C
- TRIVIDRAFT_53497 (EHK22001.1; 451 aa, + strand): hypothetical protein. predicted role: biosynthetic, additional; domain order Aminotran_1_2
- TRIVIDRAFT_151379 (EHK22002.1; 243 aa, + strand): hypothetical protein
- TRIVIDRAFT_91355 (EHK22003.1; 282 aa, - strand): hypothetical protein
- TRIVIDRAFT_216161 (EHK22004.1; 511 aa, - strand): hypothetical protein. predicted role: biosynthetic, additional; domains p450
- TRIVIDRAFT_78708 (EHK22005.1; 2032 aa, + strand): putative non-ribosomal peptide synthetase GliP. predicted role: biosynthetic; domain order AMP-binding - Condensation_DCL - AMP-binding - PP-binding - Condensation_LCL

References: doi:10.1002/slct.201700262

This cluster makes gliovirin (MIBiG BGC0001609).

Compounds
- gliovirin: C20H20N2O8S2, 480.0661 Da; SMILES [H][C@@]12O[C@@]11C[C@@]34SSC(C5=CC=C(OC)C(OC)=C5O)[C@@]([H])(NC3=O)C(=O)N4O[C@@]1([H])[C@H](O)C=C2; database ids npatlas:NPA016022